Isoniazid and rifampicin-induced liver injury and the effects of natural medicinal ingredients: A review
Mechanisms of isoniazid and rifampicin-induced liver injury and the effects of natural medicinal ingredients: A review. Xiuping Zhuang, et al. Front Pharmacol. 2022;13:1037814. PMC9589499, F1

The mechanisms of oxidative stress injury caused by INH (Compensatory Nrf2/ARE antioxidative stress system inhibition, production of lipid peroxides, activation of NF-κB signaling pathway and the JNK/Bax pathway play important roles in INH-induced oxidative stress injury). Notes: INH, isoniazid; ROS, reactive oxygen species; MDA, malonic dialdehyde; Nrf2, nuclear erythroid 2-related factor 2; Keap1, kelch-like ECH-associated protein 1; PKCδ, protein kinase Cδ; ERK1, extracellular signal-regulated protein kinase 1; ARE, antioxidant response element; HO-1, heme oxygenase 1; GCLC, glutamine-l-cysteine ligase; NQO1, quinone oxidoreductase 1; NF-κB, nuclear factor-κB; IκB, NF-κB inhibitory protein; JNK, c-jun N-terminal kinase; ASK1, apoptosis signal-regulating kinase 1; Src, Src kinase; GSTπ, glutathione S-transferase π; MLK3, mixed-lineage protein kinase 3.

Text mining of the figure suggests these Homo sapiens genes: KEAP1, GCLC, NQO1, SRC, BAX, IL1B
Text mining of the figure suggests these Mus musculus genes: Keap1, Gclc, Nqo1, 106821731, Src, Bax, soo
